Pathway figure: Molecular mechanisms of JNK activation by p85
Paper: The p85α Regulatory Subunit of Phosphoinositide 3-Kinase Potentiates c-Jun N-Terminal Kinase-Mediated Insulin Resistance  . Cullen M. Taniguchi, et al. Mol Cell Biol. 2007 Apr;27(8):2830-2840. PMC1899914, F8

Caption: Molecular mechanisms of JNK activation by p85. (A) Schematic depiction of the role that p85 plays in activating JNK. The full-length p85 regulatory subunit potentiates the activation of JNK through the insulin/cdc42/MKK4 pathway and also facilitates the activation of JNK via the ER stress pathway. Activation of JNK through either pathway results in negative feedback on the insulin signaling pathway. Thus, the loss of p85 improves insulin sensitivity, in part by diminishing this JNK-mediated negative regulation. (B) Schematic of the structural features of the p85 regulatory subunit of PI3K showing how they may impact insulin action. The N terminus contains an SH3 domain, which may mediate intermolecular interactions with possible cdc42 guanine nucleotide exchange factors, while the BH domain binds activated cdc42. The SH2 domains in the C terminus are critical for proper function and localization of PI3K and may also mediate the recruitment of p85α to various cellular complexes. The proline-rich domains (P) are diagrammed, but we have not investigated the roles of these domains in p85α function.
